A KEGG ortholog group

Pathways:
- Circadian rhythm - fly (map04711)

Functional classification:
- KEGG Orthology (KO) > Brite Hierarchies > Protein families: genetic information processing > Transcription factors
- Transcription factors > Eukaryotic type > Basic leucine zipper (bZIP) > bZIP/PAR

The ortholog described above: hepatic leukemia factor
KEGG ortholog K09057
Symbol: HLF

Genes in model organisms:
- Homo sapiens (human): HLF
- Mus musculus (house mouse): Hlf
- Drosophila melanogaster (fruit fly): Pdp1
- Rattus norvegicus (rat): Hlf
- Danio rerio (zebrafish): hlfb, dbpa, dbpb, hlfa

References:
- Inaba T et al. Fusion of the leucine zipper gene HLF to the E2A gene in human acute B-lineage leukemia. Science 257:531-4 (1992) PMID:1386162
- de Boer J et al. The E2A-HLF oncogenic fusion protein acts through Lmo2 and Bcl-2 to immortalize hematopoietic progenitors. Leukemia 25:321-30 (2011) doi:10.1038/leu.2010.253
